Source: MetaCyc pathway diagram

Processes:
1. D-erythrose 4-phosphate + NAD+ + H2O => NADH + 2 H+ + 4-phospho-D-erythronate
   catalysed by: Epd (inhibited by PLP)
2. 4-phospho-D-erythronate + NAD+ => NADH + H+ + (3R)-3-hydroxy-2-oxo-4 phosphooxybutanoate
   catalysed by: PdxB
3. (3R)-3-hydroxy-2-oxo-4 phosphooxybutanoate + glu <=> 2-oxoglutarate + 4-phosphooxy-L-threonine
   catalysed by: PSAT; SerC
4. NAD+ + 4-phosphooxy-L-threonine => CO2 + NADH + 3-amino-1-hydroxyacetone 1-phosphate
   catalysed by: PdxA
5. H+ + pyruvate + D-glyceraldehyde 3-phosphate => 1-deoxy-D-xylulose 5-phosphate + CO2
   catalysed by: Dxs (needs or is activated by thiamine diphosphate) (inhibited by methyl-acetylphosphonate, fluoropyruvate); 1-deoxy-D-xylulose 5-phosphate synthase; Dxs
6. 3-amino-1-hydroxyacetone 1-phosphate + 1-deoxy-D-xylulose 5-phosphate => pyridoxine 5'-phosphate + phosphate + H+ + 2 H2O
   catalysed by: PdxJ
7. pyridoxine + ATP => H+ + pyridoxine 5'-phosphate + ADP
   catalysed by: pyridoxal kinase; PdxK; pyridoxal kinase / pyridoxamine kinase / pyridoxine kinase
8. pyridoxine 5'-phosphate + O2 => PLP + hydrogen peroxide
   catalysed by: pyridoxine/pyridoxamine 5'-phosphate oxidase (inhibited by Cd2+, Zn2+, Hg2+); pyridoxine/pyridoxamine 5'-phosphate oxidase; pyridoxine-5'-phosphate oxidase; pyridoxamine 5'-phosphate oxidase/pyridoxine 5'-phosphate oxidase; PdxH (needs or is activated by FMN) (inhibited by 4-deoxypyridoxine 5'-phosphate, PLP, pyridoxine 5'-phosphate); pyridoxine 5'-phosphate oxidase
9. ATP + pyridoxamine => pyridoxamine 5'-phosphate + H+ + ADP
   catalysed by: pyridoxal kinase; pyridoxal kinase / pyridoxamine kinase / pyridoxine kinase; PdxK
10. H2O + O2 + pyridoxamine 5'-phosphate => PLP + hydrogen peroxide + ammonium
   catalysed by: pyridoxine-5'-phosphate oxidase; PdxH (needs or is activated by FMN) (inhibited by 4-deoxypyridoxine 5'-phosphate, PLP); pyridoxine/pyridoxamine 5'-phosphate oxidase (inhibited by Cd2+, Zn2+, Hg2+); pyridoxine/pyridoxamine 5'-phosphate oxidase; pyridoxamine 5'-phosphate oxidase/pyridoxine 5'-phosphate oxidase
11. pyridoxal + ATP => ADP + PLP + H+
   catalysed by: pyridoxal kinase / pyridoxamine kinase / pyridoxine kinase; pyridoxal kinase; PdxK (needs or is activated by Mg2+, K+) (inhibited by PLP, AMP, 5-deoxypyridoxal, pyridoxal); pyridoxal kinase (needs or is activated by Zn2+); PdxY

The pathway described above is: superpathway of pyridoxal 5'-phosphate biosynthesis and salvage

Identifier: PWY0-845
